AMP,sulfite:acceptor oxidoreductase (adenosine-5'-phosphosulfate-forming)
KEGG reaction R00860

[Equation]
Sulfite + Acceptor + AMP <=> Adenylyl sulfate + Reduced acceptor

[Compounds]
- AMP (C00020, C10H14N5O7P)
- Acceptor (C00028)
- Reduced acceptor (C00030)
- Sulfite (C00094, H2SO3)
- Adenylyl sulfate (C00224, C10H14N5O10PS)

[Substrate-product pairs]
- AMP / Adenylyl sulfate (RC00007)
- Sulfite / Adenylyl sulfate (RC02862)

[Enzymes]
- adenylyl-sulfate reductase (EC 1.8.99.2)

[Orthologs]
- adenylylsulfate reductase, subunit A (aprA, K00394)
- adenylylsulfate reductase, subunit B (aprB, K00395)

[Cross-references]
- RHEA: 24243
